Pathway figure: miR-122 and liver-related functions and diseases
Paper: Two-tiered Approach Identifies a Network of Cancer and Liver Disease-related Genes Regulated by miR-122. Daniel R. Boutz, et al. J Biol Chem. 2011 May 20;286(20):18066-18078. PMC3093880, F8
Possible Homo sapiens genes, matched automatically to the figure's text: ARHGAP1, CLIC4, PTPN1, SLC7A1, VPS4A, ALDOA, MAP4, MMP7, VIM, FUT8, BCAT2, G6PD, GYS1, TGM2, FOSL2, CS, PXN, CDA, GNPDA1, MAP1B, SLC4A3

Caption: miR-122 and liver-related functions and diseases. The association between identified miR-122 targets and liver-related processes and diseases was investigated with Pathway Studio 6. Green indicates the genes identified in the proteomics analysis containing at least one miR-122 seed sequence; red indicates the genes identified by the luciferase analysis; blue indicates the genes identified by both methods. Liver function and disease associations are displayed in purple. ALDOA, aldolase A; Vim, vimentin; CS, citrate synthase; PXN, paxillin.
